Sco-GEM: Geraniol degradation
Organism: Streptomyces coelicolor A3(2)
1 reaction.
The model file names no subsystems; reactions are grouped by the subsystem or pathway that their identifiers have in BiGG, VMH, KEGG or MetaCyc, so a group may be only a fragment of its pathway.

1. Geranial isomerase (spontaneous)
   geranial <-> neral  (cytoplasm)
   KEGG R08099; MetaNetX MNXR111678